Organism: Pseudomonas aeruginosa PAO1
Location: Extracellular
General function: metabolic process
Specific function: oxidoreductase activity

Gene Ontology
Function: oxidoreductase activity
Process: metabolic process

Protein: probable dehydrogenase (PA4079)